Pathway: biotin biosynthesis
Organism: Salinibacter ruber (strain DSM 13855 / M31)

Class: Cofactor biosynthesis

Sub-pathway: biotin from 7,8-diaminononanoate
Step 2 of 2: Biotin synthase, gene bioB (SRU_0756), UniProt Q2S4I8, EC 2.8.1.6
  (4R,5S)-dethiobiotin + (sulfur carrier)-SH + 2 reduced [2Fe-2S]-[ferredoxin] + 2 S-adenosyl-L-methionine = (sulfur carrier)-H + biotin + 2 5'-deoxyadenosine + 2 L-methionine + 2 oxidized [2Fe-2S]-[ferredoxin] [RHEA:22060]
  Cofactors: [4Fe-4S] cluster, [2Fe-2S] cluster
  Function: Catalyzes the conversion of dethiobiotin (DTB) to biotin by the insertion of a sulfur atom into dethiobiotin via a radical-based mechanism.
  Evidence for the pathway: by sequence model
